Organism: Prochlorococcus marinus subsp. pastoris (strain CCMP1986 / NIES-2087 / MED4)

Sub-pathway: chorismate from D-erythrose 4-phosphate and phosphoenolpyruvate
Step 2 of 7: 3-dehydroquinate synthase, gene aroB (PMM0682), UniProt Q7V209, EC 4.2.3.4
  7-phospho-2-dehydro-3-deoxy-D-arabino-heptonate = 3-dehydroquinate + phosphate [RHEA:21968]
  Cofactors: NAD(+), Co(2+), Zn(2+)
  Location: Cytoplasm
  Function: Catalyzes the conversion of 3-deoxy-D-arabino-heptulosonate 7-phosphate (DAHP) to dehydroquinate (DHQ).
  Evidence for the pathway: by sequence model
Step 3 of 7: 3-dehydroquinate dehydratase, gene aroQ (PMM0387), UniProt Q7V2S9, EC 4.2.1.10
  3-dehydroquinate = 3-dehydroshikimate + H2O [RHEA:21096]
  Evidence for the pathway: by sequence model
Step 4 of 7: Shikimate dehydrogenase (NADP(+)), gene aroE (PMM1705), UniProt Q7UZG2, EC 1.1.1.25
  shikimate + NADP(+) = 3-dehydroshikimate + NADPH + H(+) [RHEA:17737]
  Evidence for the pathway: by sequence model
Step 6 of 7: 3-phosphoshikimate 1-carboxyvinyltransferase, gene aroA (PMM0613), UniProt Q7V272, EC 2.5.1.19
  3-phosphoshikimate + phosphoenolpyruvate => 5-O-(1-carboxyvinyl)-3-phosphoshikimate + phosphate [RHEA:21256]
  Location: Cytoplasm
  Function: Catalyzes the transfer of the enolpyruvyl moiety of phosphoenolpyruvate (PEP) to the 5-hydroxyl of shikimate-3-phosphate (S3P) to produce enolpyruvyl shikimate-3-phosphate and inorganic phosphate.
  Evidence for the pathway: by sequence model
Step 7 of 7: Chorismate synthase, gene aroC (PMM0224), UniProt Q7V364, EC 4.2.3.5
  5-O-(1-carboxyvinyl)-3-phosphoshikimate = chorismate + phosphate [RHEA:21020]
  Cofactors: FMNH2
  Function: Catalyzes the anti-1,4-elimination of the C-3 phosphate and the C-6 proR hydrogen from 5-enolpyruvylshikimate-3-phosphate (EPSP) to yield chorismate, which is the branch point compound that serves as the starting substrate for the three terminal pathways of aromatic amino acid biosynthesis. This reaction introduces a second double bond into the aromatic ring system.
  Evidence for the pathway: by sequence model

Pathway: chorismate biosynthesis (metabolic intermediate biosynthesis) in Prochlorococcus marinus subsp. pastoris (strain CCMP1986 / NIES-2087 / MED4).
